Target: hsp90α1

Ligands:
1. pimitespib (inhibitor, inhibition; pIC50 7.2; human; PMID 30525599)
2. tanespimycin (inhibitor, inhibition; pIC50 6.1; human; PMID 25105924)